Caption: Pathways of biosynthesis of O-glycans in normal and cancer breast epithelial cells. All of these transfer reactions are catalysed in the Golgi apparatus. Enzymes involved in the pathways are indicated in italic font next to the arrows. Various mechanisms are illustrated by which O-glycans expressed in normal cells (bottom left) can be turned down to shorter and sialylated species. First, the enzymes involved in extended O-glycans can be downregulated or mutated (downward white arrows) in cancer cells, leading to a decrease or an absence of extended structures and revealing previously masked precursors such as T and Tn antigens. Alternatively or concomitantly, overexpression of diverse sialyltransferases (upward white arrows) can compete with the enzymes of normal extension and generate truncated sialylated structures (right column). This competition can occur at different levels of the extension pathway and produce the sialylated structures of each precursor (that is, sialyl-Thomsen-nouvelle (sTn) antigen, sialyl-Thomsen-Friedenreich (sialyl-T or sialyl-TF) antigen (or sialylated Core1) and sialylated Core2 O-glycans). Gal, Galactose, GalNAc, N-acetylgalactosamine; GlcNAc, N-acetylglucosamine; Neu5Ac, N-acetylneuraminic acid; Fuc, fucose. Linkages (anomery and carbons involved) are only indicated the first time they appear along the pathway. N, various numbers (2 to 10) of repeats of lactosamine units (Gal β1-3/4GlcNAc).
Paper: Tumour-associated carbohydrate antigens in breast cancer. Aurélie Cazet, et al. Breast Cancer Res. 2010;12(3):204-204. PMC2917018, F1
Pathway figure: Pathways of biosynthesis of O-glycans in normal and cancer breast epithelial cells
